Organism: Saccharomyces cerevisiae S288C
Source: Gene Ontology annotations (SGD)

Targets (1):
- PAH1 (P32567), phosphatidate phosphatase PAH1: target of protein-lysine-acetyltransferase activity, direct assay, PMID 29765047

Protein: ESA1
Regulator gene: S000005770, NuA4 histone acetyltransferase complex catalytic subunit ESA1
